EC 3.4.23.2: pepsin B (BRENDA)

Protein:
- Sus scrofa, Mus musculus, Boreogadus saida, Albatrossia pectoralis [Unger 1969, Ryle 1965, Gordon 1976, Arunchalam 1985, Nielsen 1995, Foltmann 2004, Klomklao 2007, Leite Junior 2015a, Leite Junior 2015b, Guzman 2016]
- PgnB (Q2AB25) (fragment); Canis lupus familiaris [Kageyama 2006]

Reaction and mechanism:
- degradation of gelatin; little activity on hemoglobin. Specificity on B chain of insulin more restricted than that of pepsin A; does not cleave at Phe1-Val, Gln4-His or Gly23-Phe (mechanism, concerted action of different pepsins); Sus scrofa [Unger 1969]

Natural substrates and products:
- the enzyme shows milk clotting activity; Sus scrofa [Foltmann 2004]
- Gelatin + H2O -> ?; Sus scrofa [Guzman 2016]
- Gelatin + H2O -> ? (liquefication); Sus scrofa [Foltmann 2004]
- Proteins + H2O -> ? (enzyme formed from pepsinogen B, more restricted specificity than pepsin A); Sus scrofa, Mus musculus, Boreogadus saida [Unger 1969, Ryle 1965, Gordon 1976, Arunchalam 1985, Nielsen 1995]

Substrates and products:
- little if any activity with hemoglobin; Sus scrofa [Ryle 1965]
- milk clotting activity examined; Boreogadus saida [Arunchalam 1985]
- the enzyme has milk-clotting activity. Its unspecific proteolytic activity hydrolyses bonds with Phe, Tyr, Leu or Val residues favouring the formation of undesirable peptides; Sus scrofa [Leite Junior 2015b]
- the enzyme shows generally low proteolytic activity; Sus scrofa [Foltmann 2004]
- Ac-Phe-Tyr -> Ac-Phe + Tyr (radio-labeled substrate); Sus scrofa [Foltmann 2004]
- acetyl-Phe-L-diiodotyrosine + H2O => acetyl-L-phenylalanine + L-diiodotyrosine; Sus scrofa [Ryle 1965]
- casein + H2O -> ?; Sus scrofa [Leite Junior 2015b]
- FVNQHLCGSHLVEALYLVCGERGFFYTPKA + H2O -> FVNQHLCGSHL + VEA + Leu + Tyr + LVCGERGF + Phe + YTPKA (oxidized insulin B chain, cleavage site specificity determination); Sus scrofa [Foltmann 2004]
- Gelatin + H2O -> ?; Canis lupus familiaris [Kageyama 2006]
- gelatin + H2O => ? + ?; Sus scrofa [Ryle 1965]
- Hemoglobin + H2O -> ?; Boreogadus saida, Albatrossia pectoralis, Canis lupus familiaris, Sus scrofa [Arunchalam 1985, Klomklao 2007, Kageyama 2006, Guzman 2016]
- Hemoglobin + H2O -> ? (acid-denatured protein substrate); Sus scrofa [Foltmann 2004]
- human serum albumin + H2O => ? + ?; Sus scrofa [Unger 1969]
- KPAAFFRL + H2O -> KPAAF + FRL; Canis lupus familiaris [Kageyama 2006]
- KPAEFARL + H2O -> KPAEF + ARL; Canis lupus familiaris [Kageyama 2006]
- KPAEFFRL + H2O -> KPAEF + FRL; Canis lupus familiaris [Kageyama 2006]
- KPAEFLRL + H2O -> KPAEF + LRL; Canis lupus familiaris [Kageyama 2006]
- KPAGFARL + H2O -> KPAGF + ARL; Canis lupus familiaris [Kageyama 2006]
- KPAGFFRL + H2O -> KPAGF + FRL; Canis lupus familiaris [Kageyama 2006]
- KPAGFGRL + H2O -> KPAGF + GRL; Canis lupus familiaris [Kageyama 2006]
- KPAGFLRL + H2O -> KPAGF + LRL; Canis lupus familiaris [Kageyama 2006]
- KPAGFVRL + H2O -> KPAGF + VRL; Canis lupus familiaris [Kageyama 2006]
- KPAKFLRL + H2O -> KPAKF + LRL; Canis lupus familiaris [Kageyama 2006]
- KPEEFFRL + H2O -> KPEEF + FRL; Canis lupus familiaris [Kageyama 2006]
- KPEGFLRL + H2O -> KPEGF + LRL; Canis lupus familiaris [Kageyama 2006]
- KPGEFARL + H2O -> KPGEF + ARL; Canis lupus familiaris [Kageyama 2006]
- KPGGF + LRL -> KPGGF + LRL; Canis lupus familiaris [Kageyama 2006]
- KPGGFARL + H2O -> KPGGF + ARL; Canis lupus familiaris [Kageyama 2006]
- KPIGFLRL + H2O -> KPIGF + LRL; Canis lupus familiaris [Kageyama 2006]
- KPKEFFRL + H2O -> KPKEF + FRL; Canis lupus familiaris [Kageyama 2006]
- KPKGFLRL + H2O -> KPKGF + LRL; Canis lupus familiaris [Kageyama 2006]
- KPTGFLRL + H2O -> KPTGF + LRL; Canis lupus familiaris [Kageyama 2006]
- proteins + H2O => acetyl-L-phenylalanyl-L-diiodotyrosine + H2O (gelatin); Sus scrofa [Ryle 1965]
- proteins + H2O => acetyl-L-phenylalanyl-L-diiodotyrosine + H2O (little activity with hemoglobin); Sus scrofa [Ryle 1965]
- proteins + H2O => acetyl-L-phenylalanyl-L-diiodotyrosine + H2O (more restricted specificity than pepsin A); Sus scrofa [Unger 1969, Ryle 1965]
- skim milk + H2O -> ?; Sus scrofa [Leite Junior 2015a]
- skimmed milk + H2O -> ?; Sus scrofa [Leite Junior 2015b]

Metals and ions:
- Ca2+ (0.01 mM used in assay conditions); Sus scrofa [Leite Junior 2015b]
- CaCl2 (5 mM, 1.13fold activation); Albatrossia pectoralis [Klomklao 2007]
- CoCl2 (5 mM, 1.17fold activation); Albatrossia pectoralis [Klomklao 2007]
- MgCl2 (5 mM, 1.13fold activation); Albatrossia pectoralis [Klomklao 2007]

Activators (+):
- activation of pepsinogen B to pepsin B rapidly at pH 2, more slowly at pH 4, pepsinogen B contains 1 mol phosphate per mol enzyme, function unclear; Sus scrofa [Ryle 1965]
- colchicin stimulates secretion; Mus musculus [Gordon 1976]
- mechanism of activation; Sus scrofa [Nielsen 1995]

Inhibitors (-):
- cetyltrimethyl ammonium bromide, Tween 80, and Triton X-100 do not alter the enzymatic activity at any concentration assayed; Sus scrofa [Guzman 2016]
- EDTA (2 mM, 12.31% inhibition); Albatrossia pectoralis [Klomklao 2007]
- NaCl (30%, activity of pepsin B decreases by 60-65%); Albatrossia pectoralis [Klomklao 2007]
- pepstatin A (0.01 mM, 96.7% inhibition); Albatrossia pectoralis [Klomklao 2007]
- SDS (When SDS concentration is below its critical micellar concentration (less than 0.05% (w/v)), the enzyme activity is reduced about 50% of its initial value. When SDS concentration is at 0.05% (w/v) or above, a 10% or less of its initial value is obtained); Sus scrofa [Guzman 2016]

KM:
- 0.35 mM for KPAEFFRL (mutant enzyme Y13A); Canis lupus familiaris [Kageyama 2006]
- 0.42 mM for KPAEFFRL (mutant enzyme F2119S); Canis lupus familiaris [Kageyama 2006]
- 0.5 mM for KPAAFFRL (mutant enzyme F2119S); Canis lupus familiaris [Kageyama 2006]
- 0.67 mM for KPAAFFRL (mutant enzyme Y13A/F219S); Canis lupus familiaris [Kageyama 2006]
- 0.71 mM for KPAEFFRL (mutant enzyme Y13A/F219S); Canis lupus familiaris [Kageyama 2006]
- 0.95 mM for KPAEFARL (wild-type enzyme); Canis lupus familiaris [Kageyama 2006]
- 1.3 mM for KPAEFARL (mutant enzyme Y13A/F219S); Canis lupus familiaris [Kageyama 2006]
- 1.33 mM for hemoglobin; Boreogadus saida [Arunchalam 1985]
- 152 mM for hemoglobin (pH 3.0, 37°C); Albatrossia pectoralis [Klomklao 2007]
- 2.2 mM for KPGGFARL (mutant enzyme F2119S); Canis lupus familiaris [Kageyama 2006]
- 2.2 mM for KPGGFARL (wild-type enzyme); Canis lupus familiaris [Kageyama 2006]
- 2.5 mM for KPAGFARL (mutant enzyme F2119S); Canis lupus familiaris [Kageyama 2006]
- 4 mM for KPAEFLRL (mutant enzyme Y13A/F219S); Canis lupus familiaris [Kageyama 2006]
- 4 mM for KPAGFARL (wild-type enzyme); Canis lupus familiaris [Kageyama 2006]

kcat:
- 1.2 s-1 for KPAAFFRL (mutant enzyme F2119S); Canis lupus familiaris [Kageyama 2006]
- 1.2 s-1 for KPAEFFRL (mutant enzyme F2119S); Canis lupus familiaris [Kageyama 2006]
- 11 s-1 for KPAAFFRL (mutant enzyme Y13A/F219S); Canis lupus familiaris [Kageyama 2006]
- 113 s-1 for KPAEFLRL (mutant enzyme Y13A/F219S); Canis lupus familiaris [Kageyama 2006]
- 116 s-1 for KPGGFARL (mutant enzyme F2119S); Canis lupus familiaris [Kageyama 2006]
- 130 s-1 for KPAGFARL (mutant enzyme F2119S); Canis lupus familiaris [Kageyama 2006]
- 134 s-1 for KPGGFARL (wild-type enzyme); Canis lupus familiaris [Kageyama 2006]
- 169 s-1 for KPAGFARL (wild-type enzyme); Canis lupus familiaris [Kageyama 2006]
- 18 s-1 for KPAEFFRL (mutant enzyme Y13A/F219S); Canis lupus familiaris [Kageyama 2006]
- 2.5 s-1 for KPAEFFRL (mutant enzyme Y13A); Canis lupus familiaris [Kageyama 2006]
- 3.4 s-1 for KPAEFARL (wild-type enzyme); Canis lupus familiaris [Kageyama 2006]
- 32 s-1 for hemoglobin (pH 3.0, 37°C); Albatrossia pectoralis [Klomklao 2007]
- 9.27 s-1 for hemoglobin; Boreogadus saida [Arunchalam 1985]
- 91 s-1 for KPAEFARL (mutant enzyme Y13A/F219S); Canis lupus familiaris [Kageyama 2006]

Specific activity:
- 56.14 U/mg protein. One unit is defined as the amount causing an increase of 1.0 in absorbance at 280 nm per min; Albatrossia pectoralis [Klomklao 2007]
- milk clotting activity examined; Boreogadus saida [Arunchalam 1985]
- modified Anson test; Sus scrofa [Nielsen 1995]
- with pepsinogen B; Sus scrofa [Ryle 1965]

Source tissue:
- gastric juice; Sus scrofa, Boreogadus saida [Unger 1969, Arunchalam 1985]
- gastric mucosa; Sus scrofa [Ryle 1965, Guzman 2016]
- gastric mucosa (production of pepsinogen); Sus scrofa [Foltmann 2004]
- mucosa; Sus scrofa [Nielsen 1995]
- peritoneal macrophage; Mus musculus [Gordon 1976]
- stomach; Albatrossia pectoralis, Sus scrofa [Klomklao 2007, Leite Junior 2015a, Leite Junior 2015b]

Post-translational modification:
- proteolytic modification; Sus scrofa, Mus musculus, Boreogadus saida [Unger 1969, Ryle 1965, Gordon 1976, Arunchalam 1985, Nielsen 1995]
- proteolytic modification (pepssinogen B is proteolytically activated in the gastric tract, first cleavage site is Met16-Glu17, convertion at pH 5.5, not at pH 2.0); Sus scrofa [Foltmann 2004]

Variants:
- F219S (mutant exhibits broad activity against various peptides, with retention of high activity against peptides with Gly at P2); Canis lupus familiaris [Kageyama 2006]
- Y13A (mutant shows new hydrolytic activity against several peptides, whereas the activity against peptides with Gly at P2 is decreased significantly. The newly obtained activity of the Tyr13Ala mutant is low); Canis lupus familiaris [Kageyama 2006]
- Y13A/F219S (mutant demonstrats general proteolytic activity, hydrolyzing various types of peptides very efficiently, although activity against peptides with Gly at P2 is decreased. The activity against typical peptides, such as KPAEFARL, KPAEFLRL, and KPGEFARL, is increased about 40times by the double mutation. The extent being much higher than that with single mutations); Canis lupus familiaris [Kageyama 2006]

Subunits:
- N-terminal amino acid sequence reported; Sus scrofa [Ryle 1965, Nielsen 1995]
- amino acid analysis; Boreogadus saida [Arunchalam 1985]
- x * 39000, SDS-PAGE; Sus scrofa [Nielsen 1995]
- x * 41000, pepsinogen, SDS-PAGE, x * 36000, pepsin B, SDS-PAGE; Sus scrofa [Foltmann 2004]
- monomer (1 * 31000, SDS-PAGE); Albatrossia pectoralis [Klomklao 2007]

Molecular weight:
- 31000 Da (1 * 31000, SDS-PAGE); Albatrossia pectoralis [Klomklao 2007]
- 36000 Da (x * 41000, pepsinogen, SDS-PAGE, x * 36000, pepsin B, SDS-PAGE); Sus scrofa [Foltmann 2004]
- 39000 Da (SDS-PAGE); Sus scrofa [Nielsen 1995]
- 40000 Da (SDS-PAGE, pepsinogen B); Sus scrofa [Nielsen 1995]
- 40000 Da (gel filtration); Boreogadus saida [Arunchalam 1985]
- 41000 Da (x * 41000, pepsinogen, SDS-PAGE, x * 36000, pepsin B, SDS-PAGE); Sus scrofa [Foltmann 2004]
- 57200 Da (pepsinogen B, gel filtration, 57200); Sus scrofa [Ryle 1965]

pH optimum:
- 2 (with haemoglobin); Boreogadus saida [Arunchalam 1985]
- 3; Sus scrofa [Nielsen 1995, Foltmann 2004]
- 3.5; Albatrossia pectoralis [Klomklao 2007]

pH range:
- milk clotting activity below pH 6.6; Boreogadus saida [Arunchalam 1985]
- 1-5.5 (hemoglobin, pH 1: about 50% of maximum activity, pH 5.5: about 10% of maximum activity); Boreogadus saida [Arunchalam 1985]
- 2-3.4; Sus scrofa [Unger 1969]
- 2.5-5 (pH 2.5: about 20% of maximal activity, pH 3.0: about 70% of maximal activity, pH 4.0: about 50% of maximal activity); Albatrossia pectoralis [Klomklao 2007]

Temperature optimum:
- 35.5 °C (assay at); Sus scrofa [Ryle 1965]
- 37 °C (with haemoglobin); Boreogadus saida [Arunchalam 1985]
- 45 °C; Albatrossia pectoralis [Klomklao 2007]

Temperature range:
- 2-57 °C (haemoglobin, 2°C: about 55% of maximum activity, 57°C: about 30% of maximum activity, Q10 for milk clotting activity); Boreogadus saida [Arunchalam 1985]
- 20-55 °C (20°C: about 35% of maximal activity, 50°C: about 60% of maximal activity, 55°C: about 25% of maximal activity); Albatrossia pectoralis [Klomklao 2007]

pH stability:
- 4-6.9 (room temperature, pepsin is stable); Sus scrofa [Foltmann 2004]
- 6 (room temperature, 30 min, stable below); Albatrossia pectoralis [Klomklao 2007]
- 6.2 (30°C, unstable); Boreogadus saida [Arunchalam 1985]
- 7 (room temperature, 30 min, about 20% loss of activity); Albatrossia pectoralis [Klomklao 2007]
- 8 (room temperature, 30 min, about 75% loss of activity); Albatrossia pectoralis [Klomklao 2007]

Thermal stability:
- 30 °C (pH 6.2, unstable); Boreogadus saida [Arunchalam 1985]
- 40 °C (15 min, stable below); Albatrossia pectoralis [Klomklao 2007]
- 50 °C (15 min, about 50% loss of activity); Albatrossia pectoralis [Klomklao 2007]
- 60 °C (15 min, about 85% loss of activity); Albatrossia pectoralis [Klomklao 2007]

Stability:
- high pressure homogenization increases the milk-clotting activity of the enzyme processed at 150 MPa, being 15% higher than the milk-clotting activity of non-processed samples; Sus scrofa [Leite Junior 2015b]
- high pressure homogenization increases the milk-clotting activity of the enzyme processed at 150 MPa, being 15% higher than the milk-clotting activity of non-processed samples after 60 days of storage; Sus scrofa [Leite Junior 2015a]

Cloning:
- expression in Saccharomyces cerevisiae; Canis lupus familiaris [Kageyama 2006]

Purification:
- native pepsinogen by gel filtration and anion exchange chromatography to homogeneity; Sus scrofa [Foltmann 2004]
- pepsinogen B; Sus scrofa [Ryle 1965]

Names used:
- the enzyme belongs to the A1 peptidase family; Sus scrofa [Foltmann 2004]
- pepsin; Sus scrofa [Guzman 2016]
- Pepsina Suina TS (commercial preparation); Sus scrofa [Leite Junior 2015b]

References:
[Unger 1969] Unger, W.G.; Watkins, J.; Stamford, I.F. Degradation of human serum albumin by human pepsins (1969), Biochem. J., 113, 8p-9p.
[Ryle 1965] Ryle, A.P. Pepsinogen B: the zymogen of pepsin B (1965), Biochem. J., 95, 6-16.
[Gordon 1976] Gordon, S.; Werb, Z. Secretion of macrophage neutral proteinase is enhanced by colchicine (1976), Proc. Natl. Acad. Sci. USA, 73, 872-876.
[Arunchalam 1985] Arunchalam, K.; Haard, N.F. Isolation and characterization of pepsin from polar cod (Boreogadus saida) (1985), Comp. Biochem. Physiol. B, 80B, 467-473.
[Nielsen 1995] Nielsen, P.K.; Foltmann, B. Purification and characterization of porcine pepsinogen B and pepsin B (1995), Arch. Biochem. Biophys., 322, 417-422.
[Foltmann 2004] Foltmann, B.; Szecsi, P.B. Pepsin B (2004), Handbook of Proteolytic Enzymes (Barrett, J. ; Rawlings, N. D. ; Woessner, J. F. , eds. ), 1, 28-29.
[Klomklao 2007] Klomklao, S.; Kishimura, H.; Yabe, M.; Benjakul, S. Purification and characterization of two pepsins from the stomach of pectoral rattail (Coryphaenoides pectoralis) (2007), Comp. Biochem. Physiol. B, 147B, 682-689.
[Kageyama 2006] Kageyama, T. Roles of Tyr13 and Phe219 in the unique substrate specificity of pepsin B (2006), Biochemistry, 45, 14415-14426.
[Leite Junior 2015a] Leite Junior, B.R.; Tribst, A.A.; Cristianini, M. High pressure homogenization of porcine pepsin protease: effects on enzyme activity, stability, milk coagulation profile and gel development (2015), PLoS ONE, 10, e0125061.
[Leite Junior 2015b] Leite Junior, B.R.; Tribst, A.A.; Cristianini, M. High pressure homogenization of porcine pepsin protease effects on enzyme activity, stability, milk coagulation profile and gel development (2015), PLoS ONE, 10, e0125061 .
[Guzman 2016] Guzman, M.L.; Marques, M.R.; Olivera Me, M.E.; Stippler, E.S. Enzymatic activity in the presence of surfactants commonly used in dissolution media, part 1 Pepsin (2016), Results Pharma Sci., 6, 15-19 .